sucrose biosynthesis II

Organisms with evidence: Arabidopsis thaliana, Streptococcus mutans, Homo sapiens, Escherichia coli str. K-12 substr. MG1655, Saccharomyces cerevisiae, Thermotoga maritima, Nicotiana tabacum, Giardia duodenalis, Bacillus subtilis, Pseudomonas aeruginosa, Mycobacterium tuberculosis H37Rv, Bifidobacterium longum, Lactococcus lactis, Solanum tuberosum, Yersinia enterocolitica (type O:8), Mus musculus, Bacillus subtilis subsp. subtilis str. 168, Lathyrus oleraceus, Staphylococcus aureus, Leishmania major, Mycoplasmoides pneumoniae M129, Haloferax volcanii, Cucumis melo, Spinacia oleracea, Bifidobacterium bifidum, Sulfurisphaera tokodaii, Limosilactobacillus fermentum, Pyrococcus furiosus, Methylobacillus flagellatus KT, Oryza sativa
Source: MetaCyc

Identifier: PWY-7238
Synonyms: sucrose biosynthesis II (from starch degradation intermediates); sucrose biosynthesis II (plant cytosol)
Pathway class: Sucrose Biosynthesis
Linked pathways: maltose -> TRANS-RXN-239 -> starch degradation II; D-glucopyranose -> starch degradation II -> glucose [in] => glucose [out]
Expected taxonomic range: Viridiplantae

Reactions in order:
1. a plant soluble heteroglycan + maltose <=> a plant soluble heteroglycan + D-glucopyranose (EC 2.4.1.25; RXN-14354)
   enzyme: β-maltose 4-α-glucanotransferase, gene not recorded (protein disproportionating enzyme)
   enzyme: beta-maltose 4-alpha-glucanotransferase [Arabidopsis thaliana], encoded by DPE2; located in cytosol
2. D-glucopyranose + ATP => D-glucopyranose 6-phosphate + ADP + H+ (EC 2.7.1.1, 2.7.1.2; GLUCOKIN-RXN)
   enzyme: glucokinase [Streptococcus mutans], encoded by glk (Q8DVE8); activated by Co2+ (allosteric), Mn2+ (allosteric); inhibited by β-D-glucose 6-phosphate (competitive), ADP (noncompetitive)
   enzyme: D-glucopyranose 6-kinase [Homo sapiens], encoded by HK3 (P52790), HK1 (P19367); located in membrane
   enzyme: glucokinase [Escherichia coli], encoded by glk (b2388); inhibited by D-glucosamine, phosphoenolpyruvate (competitive); located in cytosol
   enzyme: hexokinase [Arabidopsis thaliana], encoded by HXK2 (At2g19860), HXK1 (At4g29130)
   enzyme: glucokinase [Saccharomyces cerevisiae], encoded by GLK1 (YCL040W)
   enzyme: glucokinase [Thermotoga maritima], encoded by glk (TM_1469); activated by Co2+ (allosteric), Mn2+ (allosteric), Mg2+ (allosteric)
   enzyme: ATP:D-glucose 6-phosphotransferase [Nicotiana tabacum], encoded by Hxk2 (Q6Q8A5); located in chloroplast stroma
   enzyme: D-glucopyranose 6-kinase [Homo sapiens], encoded by HK2 (P52789); located in mitochondrial outer membrane
   enzyme: α-D-glucopyranose 6-kinase [Homo sapiens], encoded by HK2 (P52789); located in mitochondrial outer membrane
   enzyme: glucokinase [Homo sapiens], encoded by GCK (P35557)
   enzyme: α-D-glucopyranose 6-kinase [Homo sapiens], encoded by HK3 (P52790), HK1 (P19367); located in membrane
   enzyme: glucokinase [Giardia intestinalis], encoded by GL50803_8826 (E2RU42); inhibited by ADP (competitive), β-D-glucose 6-phosphate (competitive)
   enzyme: glucokinase [Bacillus subtilis], encoded by glcK (BSU24850); located in cytosol
3. D-glucopyranose 6-phosphate <=> α-D-glucopyranose 1-phosphate (EC 5.4.2.2; PHOSPHOGLUCMUT-RXN)
   enzyme: phosphoglucomutase [Saccharomyces cerevisiae], encoded by PGM2 (YMR105C); inhibited by Li+
   enzyme: phosphoglucomutase [Homo sapiens], encoded by PGM2 (MSTP006)
   enzyme: phosphoglucomutase [Arabidopsis thaliana], encoded by PGM (At5g51820)
   enzyme: phosphoglucomutase [Saccharomyces cerevisiae], encoded by PGM1 (YKL127W)
   enzyme: α-phosphoglucomutase [Bacillus subtilis], encoded by pgcA (BSU09310)
   enzyme: phosphoglucomutase [Pseudomonas aeruginosa], encoded by algC (PA5322); cofactors: Mg2+
   enzyme: α-phosphoglucomutase, gene not recorded (protein StpPGM)
   enzyme: phosphoglucomutase [Homo sapiens], encoded by PGM2 (MSTP006); activated by Mg2+ (allosteric)
   enzyme: phosphoglucomutase [Escherichia coli], encoded by pgm (b0688); cofactors: Mg2+; activated by α-glucose 1,6-bisphosphate, L-cysteine; inhibited by acetyl-CoA (noncompetitive), GTP (noncompetitive), Be2+, p-chloromercuribenzoate, α-glucose 1,6-bisphosphate (competitive), Mn2+, Fe2+, dTDP (noncompetitive), α-D-glucopyranose 1-phosphate (competitive), Cu+, coenzyme A (noncompetitive), Al3+; located in cytosol
   enzyme: phosphoglucomutase [Mycobacterium tuberculosis], encoded by pgmA (I6Y2G3); inhibited by β-D-fructose 2,6-bisphosphate (competitive); located in cytosol
   enzyme: phosphoglucomutase [Homo sapiens], encoded by PGM1 (P36871); cofactors: Mg2+; located in cytoplasm
   enzyme: phosphoglucomutase [Bifidobacterium longum], encoded by pgmA
   enzyme: phosphoglucomutase [Lactococcus lactis], encoded by pgmA
   enzyme: phosphoglucomutase [Solanum tuberosum], encoded by pgm II
   enzyme: phosphoglucomutase [Yersinia enterocolitica (type O:8)], encoded by pgm (A1JQP9)
4. a plant soluble heteroglycan + phosphate => a plant soluble heteroglycan + α-D-glucopyranose 1-phosphate (EC 2.4.1.1; RXN-14353)
   enzyme: SHG α-glucan phosphorylase, gene not recorded
   enzyme: SHG alpha-glucan phosphorylase [Arabidopsis thaliana], encoded by PHS2; located in cytosol
   follows step 1
5. α-D-glucopyranose 1-phosphate + UTP + H+ <=> UDP-α-D-glucose + diphosphate (EC 2.7.7.64, 2.7.7.9; GLUC1PURIDYLTRANS-RXN)
   enzyme: UDP-glucose pyrophosphorylase [Mus musculus], encoded by Ugp2 (Q91ZJ5)
   enzyme: UTP—glucose-1-phosphate uridylyltransferase [Escherichia coli], encoded by galU (b1236); cofactors: Mg2+; located in cytosol
   enzyme: UDP-glucose pyrophosphorylase, gene not recorded
   enzyme: UTP-glucose-1-phosphate uridylyltransferase [Bacillus subtilis], encoded by gtaB (BSU35670)
   enzyme: UTP:glucose-1-phosphate uridylyltransferase [Arabidopsis thaliana], encoded by AT5G52560 (At5g52560)
   enzyme: UDP-D-glucose pyrophosphorylase [Pisum sativum], encoded by USP (Q5W915); activated by Mg2+, Mn2+; inhibited by diphosphate
   enzyme: UTP--glucose-1-phosphate uridylyltransferase [Staphylococcus aureus], encoded by gtaB (SAOUHSC_02801)
   enzyme: UDP-glucose pyrophosphorylase [Leishmania major], encoded by USP (D3G6S4)
   enzyme: UDP-glucose pyrophosphorylase [Mycoplasma pneumoniae], encoded by galU (MPN_667)
   enzyme: UDP-glucose pyrophosphorylase [Arabidopsis thaliana], encoded by UGP (At3g03250)
   enzyme: UDP-glucose pyrophosphorylase [Homo sapiens], encoded by UGP2 (Q16851)
   enzyme: UTP--glucose-1-phosphate uridylyltransferase [Haloferax volcanii], encoded by aglF (HVO_1527)
   enzyme: glucose-1-phosphate uridylyltransferase [Arabidopsis thaliana], encoded by AT2G35020.1 (At2g35020)
   enzyme: UDP-glucose pyrophosphorylase [Saccharomyces cerevisiae], encoded by UGP1 (YKL035W); cofactors: Mg2+; inhibited by CDTA
   enzyme: UDP-galactose/glucose pyrophosphorylase [Cucumis melo], encoded by UGGPase (Q0GZS3)
   follows step 3
6. α-D-glucose 6-phosphate <=> β-D-fructofuranose 6-phosphate (EC 5.3.1.9; PGLUCISOM-RXN)
   enzyme: phosphoglucose isomerase [Arabidopsis thaliana], encoded by PGI1 (At4g24620); located in plastid
   enzyme: glucose-6-phosphate isomerase [Escherichia coli], encoded by pgi (b4025); inhibited by phosphoenolpyruvate (competitive), D-gluconate 6-phosphate; located in cytosol
   enzyme: phosphohexose isomerase, gene not recorded; inhibited by Hg2+, Ni2+, Sr2+, Zn2+, Cd2+, D-gluconate 6-phosphate (competitive), D-ribulose 5-phosphate (competitive), D-ribose 5-phosphate (competitive)
   enzyme: glucose-6-phosphate isomerase [Saccharomyces cerevisiae], encoded by PGI1 (YBR196C)
   enzyme: glucose-6-phosphate isomerase, gene not recorded (protein cytosolic glucose-6-phosphate isomerase)
   enzyme: glucose-6-phosphate isomerase [Spinacia oleracea], encoded by GPIS; located in cytoplasm
   enzyme: glucose-6-phosphate isomerase [Bifidobacterium bifidum], encoded by pgi
   enzyme: glucose-6-phosphate isomerase [Sulfolobus tokodaii], encoded by ST0242 (STK_02420)
   enzyme: glucose-6-phosphate isomerase [Lactobacillus fermentum], encoded by fruI (Q83XM3)
   enzyme: glucose-6-phosphate isomerase [Lactococcus lactis], encoded by pgi (LL2168)
   enzyme: glucose-6-phosphate isomerase [Homo sapiens], encoded by GPI (P06744)
   enzyme: glucose-6-phosphate isomerase [Mycoplasma pneumoniae], encoded by pgi (MPN_250); located in cytosol
   enzyme: glucose-6-phosphate isomerase [Giardia intestinalis], encoded by GL50803_9115 (E2RTY6)
   enzyme: glucose-6-phosphate isomerase [Pyrococcus furiosus], encoded by pgiA (PF0196)
   enzyme: glucose-6-phosphate isomerase [Thermotoga maritima], encoded by pgi (TM_1385)
   enzyme: glucose-6-phosphate isomerase [Mycobacterium tuberculosis], encoded by pgi (Rv0946c); located in inner membrane (sensu Actinobacteria), cytosol
   follows step 2
7. UDP-α-D-glucose + β-D-fructofuranose 6-phosphate => sucrose 6F-phosphate + UDP + H+ (EC 2.4.1.14; SUCROSE-PHOSPHATE-SYNTHASE-RXN)
   enzyme: sucrose phosphate synthase [Methylobacillus flagellatus KT], encoded by sps (Q1GY13); cofactors: Mg2+; activated by ATP, β-D-fructose 1,6-bisphosphate; inhibited by AMP, β-D-fructofuranose 1-phosphate, β-D-glucose 6-phosphate
   enzyme: sucrose phosphate synthase [Oryza sativa], encoded by SPS (OsI_004842)
   enzyme: sucrose phosphate synthase [Spinacia oleracea], encoded by SPS1 (P31928)
   enzyme: sucrose-phosphate synthase, gene not recorded; activated by β-D-glucose 6-phosphate (allosteric); inhibited by D-sorbitol 6-phosphate (competitive)
   follows step 5
8. sucrose 6F-phosphate + H2O => sucrose + phosphate (EC 3.1.3.24; SUCROSE-PHOSPHATASE-RXN)
   enzyme: sucrose-phosphate phosphatase [Oryza sativa], encoded by SPP1 (Os01g0376700); cofactors: Mg2+; inhibited by Zn2+, sucrose (competitive)
   enzyme: sucrose phosphate phosphatase [Methylobacillus flagellatus KT], encoded by sps (Q1GY13); cofactors: Mg2+; activated by β-D-fructose 1,6-bisphosphate, ATP; inhibited by β-D-glucose 6-phosphate, β-D-fructofuranose 1-phosphate, AMP

Genes (44): DPE2, glk, HK3, HK1, HXK2, GLK1, Hxk2, HK2, GCK, GL50803_8826, HXK1, glcK, PGM2, PGM, PGM1, pgcA, algC, pgm, pgmA, pgm II, PHS2, Ugp2, galU, gtaB, AT5G52560, USP, UGP, UGP2, aglF, AT2G35020.1, UGP1, UGGPase, PGI1, pgi, GPIS, ST0242, fruI, GPI, GL50803_9115, pgiA, sps, SPS, SPS1, SPP1
